16alpha,17alpha-estriol + UDP-alpha-D-glucuronate = 16alpha,17alpha-estriol 17-O-(beta-D-glucuronate) + UDP + H(+)
Rhea reaction RHEA:52916

Left side:
- 16alpha,17alpha-estriol [17-epiestriol]: CHEBI:42156; formula C18H24O3, charge 0; SMILES C[C@]12CC[C@@H]3c4ccc(O)cc4CC[C@H]3[C@@H]1C[C@@H](O)[C@H]2O
- UDP-alpha-D-glucuronate [UDP-α-D-glucuronate(3−)]: CHEBI:58052; formula C15H19N2O18P2, charge -3; SMILES O=C([O-])[C@H]1O[C@H](OP(=O)([O-])OP(=O)([O-])OC[C@H]2O[C@@H](n3ccc(=O)[nH]c3=O)[C@H](O)[C@@H]2O)[C@H](O)[C@@H](O)[C@@H]1O
Right side:
- 16alpha,17alpha-estriol 17-O-(beta-D-glucuronate) [17-epiestriol 17-O-(β-D-glucuronide)(1−)]: CHEBI:136883; formula C24H31O9, charge -1; SMILES C[C@]12CC[C@@H]3c4ccc(O)cc4CC[C@H]3[C@@H]1C[C@@H](O)[C@H]2O[C@@H]1O[C@H](C(=O)[O-])[C@@H](O)[C@H](O)[C@H]1O
- UDP [UDP(3−)]: CHEBI:58223; formula C9H11N2O12P2, charge -3; SMILES O=c1ccn([C@@H]2O[C@H](COP(=O)([O-])OP(=O)([O-])[O-])[C@@H](O)[C@H]2O)c(=O)[nH]1
- H(+) [hydron]: CHEBI:15378; formula H, charge 1; SMILES [H+]
Reaction SMILES (left to right): [H][C@@]12CCC3=CC(O)=CC=C3[C@@]1([H])CC[C@]1(C)[C@H](O)[C@H](O)C[C@@]21[H].O=C1C=CN([C@@H]2O[C@H](COP(=O)([O-])OP(=O)([O-])O[C@H]3O[C@H](C(=O)[O-])[C@@H](O)[C@H](O)[C@H]3O)[C@@H](O)[C@H]2O)C(=O)N1>>[H][C@@]12CCC3=CC(O)=CC=C3[C@@]1([H])CC[C@]1(C)[C@H](O[C@@H]3O[C@H](C(=O)[O-])[C@@H](O)[C@H](O)[C@H]3O)[C@H](O)C[C@@]21[H].O=C1C=CN([C@@H]2O[C@H](COP(=O)([O-])OP(=O)([O-])[O-])[C@@H](O)[C@H]2O)C(=O)N1.[H+]
Status: approved, chemically balanced.
Gene Ontology function: GO:0015020 glucuronosyltransferase activity
Specific form of: alcohol glucuronate acceptor + UDP-alpha-D-glucuronate = a beta-D-glucuronoside + UDP + H(+) (RHEA:63692)

Enzymes curated in Swiss-Prot (3 proteins, 2 organisms):
- Homo sapiens (Human): UGT2B4, UDP-glucuronosyltransferase 2B4 (P06133; physiological direction left-to-right; experimental; PMID:23288867); UGT2B7, UDP-glucuronosyltransferase 2B7 (P16662; physiological direction left-to-right; experimental; PMID:23288867)
- Rattus norvegicus (Rat): Ugt2b7, UDP-glucuronosyltransferase 2B7 (Q62789; physiological direction left-to-right; by similarity)

Literature: PMID:23288867
